FBRS: innate immunity interactions
Curated in InnateDB. Organism: Homo sapiens.

- RNF2 (RING1B) physically associates with FBRS (physical association). coimmunoprecipitation, epithelial cell, prostate gland, PMID 24457600